MNXR206524: reaction in the MetaNetX namespace

Reaction: 17beta-Estradiol-2,3-quinone (MNXM150261) + glutathione (MNXM490899) = 2-hydroxy-17beta-estradiol-4-S-glutathione (MNXM1560368)
Mass and charge balanced.
Compounds:
- 17beta-Estradiol-2,3-quinone (MNXM150261; chebi:174034), C18H22O3, charge 0, SMILES C[C@]12CC[C@H]3C4=CC(=O)C(=O)C=C4CC[C@@H]3[C@H]1CC[C@@H]2O
- glutathione (MNXM490899; chebi:57925), C10H16N3O6S, charge -1, SMILES [NH3+][C@@H](CCC(=O)N[C@@H](CS)C(=O)NCC(=O)[O-])C(=O)[O-]
- 2-hydroxy-17beta-estradiol-4-S-glutathione (MNXM1560368; vmhM:CE5239), C28H38N3O9S, charge -1, SMILES C[C@@]12CC[C@H]3C4=CC([O-])=C(O)C(SC[C@@H](N=C(O)CC[C@@H](N)C(=O)O)C(O)=NCC(=O)O)=C4CC[C@@H]3[C@H]1CC[C@H]2O

The same reaction in each source database:
- VMH RE1635C: Reduced glutathione + 17beta-estradiol-2,3-quinone => 2-hydroxy-17beta-estradiol-4-S-glutathione
- VMH RE1635M: Reduced glutathione + 17beta-estradiol-2,3-quinone => 2-hydroxy-17beta-estradiol-4-S-glutathione
- VMH RE1635R: Reduced glutathione + 17beta-estradiol-2,3-quinone => 2-hydroxy-17beta-estradiol-4-S-glutathione
- VMH RE1635X: Reduced glutathione + 17beta-estradiol-2,3-quinone => 2-hydroxy-17beta-estradiol-4-S-glutathione
